Relations of Homo sapiens CTSB in Comparative Toxicogenomics Database, through Pathway Commons
Pathway Commons computed the links between genes from records about chemicals. Many just mean that two genes share a chemical or a treatment in the cited papers.

CTSB changes the state of ALB [PMID 17378599]; BCR; CXCL10; CXCL11; CXCL9; MBP; NEFL; SMN1; SMN2.
CTSB has its expression controlled by CCL2 [PMID 32512068]; CDKN1A; CXCL8 [PMID 32512068]; ESR1 [PMID 23219593]; FGF2 [PMID 37664457]; LRRK2; NOG [PMID 27188386]; NUPR1 [PMID 31319114]; PPARA [PMID 19710929]; TFEB [PMID 23000516, 29307831]; TGFB1 [PMID 30165855].
CTSB has its state changed by CYP2A6 [PMID 11376561, 18212800, 19816940]; IFNA1 [PMID 16568373, 19816940]; IFNA13 [PMID 16568373, 19816940]; IFNG [PMID 16568373, 19816940]; SLCO2B1 [PMID 19285480, 25881747]; TNFSF10 [PMID 11750847, 19816940].
CTSB is affected by 1-chloro-2,4-dinitrobenzene [PMID 16314067]; 17beta-estradiol [PMID 11509743, 15289156, 23219593, 28844962, 30165855]; 17beta-hydroxy-17-methylestra-4,9,11-trien-3-one [PMID 17152098]; 2,4-diaminobutyric acid [PMID 28634653]; 3,3'-diindolylmethane [PMID 28844962]; 3,4-methylenedioxymethamphetamine [PMID 32186374]; 3-chloropropane-1,2-diol [PMID 32702505, 34812491]; 3-methyladenine [PMID 23380477, 29902662, 30237538, 33217525]; 4,4'-sulfonyldiphenol [PMID 34186270]; 4-tert-octylphenol [PMID 23219593]; 5-fluorouracil [PMID 19816940]; 6-propyl-2-thiouracil [PMID 22342233]; 8'-apo-beta,psi-caroten-8'-al [PMID 17034753]; Arsenic [PMID 32525701]; Arsenic Trioxide [PMID 21969006, 22898604, 27039805, 27829220, 29307831, 30237538 and 1 more]; Beta-Solamarine [PMID 20647040]; Bisphenol B [PMID 34186270]; Copper [PMID 30911355]; Dasatinib [PMID 32512068]; Delta(9)-tetrahydrocannabinol [PMID 27635674]; Glucose [PMID 21392095]; Glyphosate [PMID 31874349]; Indeno[1,2,3-cd]pyrene [PMID 32251684]; L-BMAA [PMID 28634653]; L-methionine [PMID 22138271].
CTSB is affected by LY294002 [PMID 12663669]; N-acetyl-L-cysteine [PMID 29307831, 31319114]; N-methyl-4-phenylpyridinium [PMID 25017139]; Omeprazole [PMID 34871754]; Selenium [PMID 19244175]; Tiron [PMID 16446371]; U0126 [PMID 32512068]; Y-27632 [PMID 24760326]; acrolein [PMID 29902662]; all-trans-retinoic acid [PMID 21934132, 23724009]; aloxistatin [PMID 30910806, 32186374]; alprazolam [PMID 19490937]; aluminium sulfate (anhydrous) [PMID 24158569]; amiodarone [PMID 25881747]; amodiaquine [PMID 24113242]; atrazine [PMID 22378314]; azathioprine [PMID 22623647]; azoxystrobin [PMID 33512557]; bafilomycin A1 [PMID 12813466, 23380477]; benzo[a]pyrene [PMID 22138271]; beta-carotene [PMID 17034753]; bisphenol A [PMID 28844962, 30903817, 31601247, 34186270, 37567409, 37664457]; bisphenol F [PMID 34186270]; bortezomib [PMID 16446371]; cadmium atom [PMID 31319114].
CTSB is affected by caffeine [PMID 19490937]; calcitriol [PMID 8593782, 9528999, 15951637, 16847355]; cannabidiol [PMID 27714895, 27932991, 36519830]; carbamazepine [PMID 25979313]; carbon disulfide [PMID 24887698]; chelator [PMID 30911355]; chloroacetaldehyde [PMID 17035713]; chloropicrin [PMID 26352163, 28476498]; chloroquine [PMID 23151917, 30338810, 30821613]; cholesterol [PMID 28275691]; chondroitin sulfate [PMID 25833952]; cobalt dichloride [PMID 21687937, 23380477]; copper(II) sulfate [PMID 19549813]; coumarin [PMID 32578917]; coumestrol [PMID 19167446]; crocidolite asbestos [PMID 24760326]; curcumin [PMID 26409325]; cyclosporin A [PMID 10914799, 25562108]; cypermethrin [PMID 27704156]; dactolisib [PMID 23151917]; diethylstilbestrol [PMID 703988]; dioxygen [PMID 21392095]; dorsomorphin [PMID 27188386]; doxorubicin [PMID 16705698, 29385562, 29803840]; entinostat [PMID 27188386].
CTSB is affected by fulvestrant [PMID 23219593, 28844962]; ginsenoside Rb1 [PMID 34812491]; hydroxychloroquine [PMID 12813466]; imatinib methanesulfonate [PMID 35182693]; indometacin [PMID 11071371]; iron dichloride [PMID 35984750]; ivermectin [PMID 32959892]; leupeptin [PMID 11071371]; melatonin [PMID 21392095]; methylmercury compound [PMID 34999165]; morusin [PMID 29421517]; nickel atom [PMID 24768652, 25583101]; nickel sulfate [PMID 16314067]; paracetamol [PMID 21420995, 22230336, 25704631]; patulin [PMID 33217525]; pepstatin A [PMID 32186374]; perfluorooctanoic acid [PMID 26879310]; phenylmercury acetate [PMID 26272509, 27188386]; phenytoin [PMID 10914799, 14741686]; picoxystrobin [PMID 33512557]; pirinixic acid [PMID 19710929]; pyrimethamine [PMID 18593930]; quercetin [PMID 21632981]; quercitrin [PMID 25193878]; quizartinib [PMID 30821613].
CTSB is affected by silibinin [PMID 21969006]; silicon dioxide [PMID 34766707]; silver molecular entity [PMID 32367270]; sodium arsenite [PMID 34032870, 36209798]; sodium dichromate [PMID 17685462]; sulindac [PMID 15190207]; taurine [PMID 30237538]; temozolomide [PMID 31758290]; tert-butyl hydroperoxide [PMID 15336504]; theophylline [PMID 16083514]; triclosan [PMID 28844962, 30219713]; trifluridine [PMID 19816940]; urethane [PMID 28818685]; valproic acid [PMID 19136453, 23179753, 24935251, 25979313, 27188386, 28001369]; zoledronic acid [PMID 16475674].